SynGO synapse annotation of Stau2
Organism: Rattus norvegicus
Type: Gene Ontology causal activity model
Rationale: Figure 2: Immunostaining using affinity-purified anti-Stau2 antibodies and mAbs specific for the postsynaptic marker protein PSD95 revealed that discrete Stau2 particles were distributed along the dendritic shaft beneath PSD95-positive puncta (in cultured mature hippocampal neurons).. Experimental description: "Rat hippocampal neurons were cultured" antibody source was not specified
Gene products: Stau2

Annotated activities:
1. activity of Stau2 [cell-based assay, confocal microscopy, immunodetection assay: PMID 16418534]
   occurs in: postsynapse (part of glutamatergic synapse (part of hippocampal formation)) [PMID 16418534]